TGFB inducible epithelial-to-mesenchymal transition in renal cell carcinoma
TGF-β inducible epithelial-to-mesenchymal transition in renal cell carcinoma. Sandy Tretbar, et al. Oncotarget. 2019 Feb 19;10(15):1507-1524. PMC6407676, F10

(1) Binding of recombinant TGF-β1 to TGFBR2. (2) Receptor activation and heterotetramer formation by TGFBR1 and TGFBR2 dimers. (3) Phosphorylation of TGFBR1 by TGFBR2. (4) Stimulation of the Smad signaling pathway by Smad2/3 phosphorylation via TGFBR1. This step is efficiently blocked by the inhibitor SB431542 resulting in loss of Smad2/3 phosphorylation. (5) Association of Smad4 with p-Smad2/3 and transport to the nucleus. (6) Binding of the p-Smad2/3-Smad4 complex to transcription factors (TFs). (7) Enhanced mesenchymal gene expression and (8) repression of epithelial gene expression. (9) Messenger RNA production of mesenchymal genes. (10) Transport of mRNA and translation of mesenchymal proteins in the cytoplasm. (11) Secretion of latent TGF-β and matrix metalloproteases (e.g. MMP2). (12) Cleavage of latent TGF-β e.g. by MMP2. (13) Binding of active TGF-β to its cognate receptor.

Automatic matches of the figure's words to Homo sapiens gene names (unchecked): MMP2, TGFBR2, TGFBR1, SMAD2, SMAD3, SMAD4
